Organism: Homo sapiens
Source: OmniPath curated transcription factor targets

Targets, with the resources that list them (6):
- ABCB1 (ATP binding cassette subfamily B member 1): CollecTRI, DoRothEA, ExTRI, TRRUST; PMID 17667922
- ALOX5 (arachidonate 5-lipoxygenase): CollecTRI, DoRothEA, ExTRI, SIGNOR, TRRUST; PMID 19781662
- IGF2 (insulin like growth factor 2): CollecTRI, DoRothEA, ExTRI, TRRUST; PMID 19666599
- IRF8 (interferon regulatory factor 8): CollecTRI, DoRothEA, ExTRI, TRRUST; PMID 19074829
- MGMT (O-6-methylguanine-DNA methyltransferase): CollecTRI, DoRothEA, ExTRI, SIGNOR, TRRUST; PMID 15657354
- SETDB1 (SET domain bifurcated histone lysine methyltransferase 1): ARACNe-GTEx, CollecTRI, DoRothEA, ExTRI, TRRUST; PMID 15327775, 15691849, 17066076

Transcription factor: MBD1 (methyl-CpG binding domain protein 1)
